Polypeptide chain elongation in Nitratidesulfovibrio vulgaris (strain DP4) (Desulfovibrio vulgaris)

Class: Protein biosynthesis

Member: Elongation factor P, gene efp (Dvul_1421), UniProt A1VDC3
  Location: Cytoplasm
  Function: Involved in peptide bond synthesis. Stimulates efficient translation and peptide-bond synthesis on native or reconstituted 70S ribosomes in vitro. Probably functions indirectly by altering the affinity of the ribosome for aminoacyl-tRNA, thus increasing their reactivity as acceptors for peptidyl transferase.
  Evidence for the pathway: by sequence model
